Organism: Staphylococcus aureus (strain USA300)

Sub-pathway: AMP from IMP
Step 2 of 2: Adenylosuccinate lyase, gene purB (SAUSA300_1889), UniProt Q2FFI7, EC 4.3.2.2
  N(6)-(1,2-dicarboxyethyl)-AMP => fumarate + AMP [RHEA:16853]
  (2S)-2-[5-amino-1-(5-phospho-beta-D-ribosyl)imidazole-4-carboxamido]succinate => 5-amino-1-(5-phospho-beta-D-ribosyl)imidazole-4-carboxamide + fumarate [RHEA:23920]
  Function: Catalyzes two reactions in de novo purine nucleotide biosynthesis. Catalyzes the breakdown of 5-aminoimidazole- (N-succinylocarboxamide) ribotide (SAICAR or 2-[5-amino-1-(5-phospho-beta-D-ribosyl)imidazole-4-carboxamido]succinate) to 5-aminoimidazole-4-carboxamide ribotide (AICAR or 5-amino-1-(5-phospho-beta-D-ribosyl)imidazole-4-carboxamide) and fumarate, and of adenylosuccinate (ADS or N(6)-(1,2-dicarboxyethyl)-AMP) to adenosine monophosphate (AMP) and fumarate.

Pathway: AMP biosynthesis via de novo pathway (purine metabolism) in Staphylococcus aureus (strain USA300).
